CD44 (CD44 molecule (Indian blood group))
Signalling relations curated in SPIKE. Organism: Homo sapiens.

Upstream: MIR328 inhibits (-) CD44. Luciferase activity assay [Wang 2008, PMID 18560585]
Upstream: MYC inhibits (-) CD44 by transcription regulation. MYC putative target genes [Zeller 2006, PMID 17093053]
Upstream: MIR373 inhibits (-) CD44. activity assay [Huang 2008, PMID 18193036]
Upstream: ATR regulates (effect not stated) CD44 by phosphorylation. Stokes et al (Comb Lab) [Stokes 2007, PMID 18077418]
Upstream: AP-1_I activates (+) CD44 by transcription regulation [Lamb 1997, PMID 9001250]
Interacts with: TRAF6 (Y2H) [PMID 17145710]; MMP7 (IP) [PMID 16189514]; MMP9 (IP) [PMID 16189514]; SPP1 (IP) [PMID 16713569]; NF2 (IP) [PMID 16189514]; FYN (IP) [PMID 16713569]; COL14A1 (IP) [PMID 16189514]; EZR (IP) [PMID 16189514]; SRGN (IP) [PMID 16713569]; ARHGEF1 (IP) [PMID 16189514]; LCK (IP) [PMID 16189514]; COL1A1 (IP) [PMID 16189514]; CD4 (IP) [PMID 16189514]